MNXR110777: 3,4-dihydro-3-hydroxy-4-S-glutathionyl bromobenzene glutathione-lyase (epoxide-forming)

Reaction: 3,4-Dihydro-3-hydroxy-4-S-glutathionyl bromobenzene = H(+) + Bromobenzene-3,4-oxide + glutathione
Mass and charge balanced.
Compounds:
- 3,4-Dihydro-3-hydroxy-4-S-glutathionyl bromobenzene (MNXM1104957; chebi:34324), C16H22BrN3O7S, charge 0, SMILES N[C@@H](CCC(=O)N[C@@H](CSC1C=CC(Br)=CC1O)C(=O)NCC(=O)O)C(=O)O
- H(+) (MNXM1; mnx:PROTON), H, charge 1, SMILES [H+]
- Bromobenzene-3,4-oxide (MNXM4494; chebi:34589), C6H5BrO, charge 0, SMILES BrC1=CC2OC2C=C1
- glutathione (MNXM490899; chebi:57925), C10H16N3O6S, charge -1, SMILES [NH3+][C@@H](CCC(=O)N[C@@H](CS)C(=O)NCC(=O)[O-])C(=O)[O-]
EC numbers: 2.5.1.18 (glutathione transferase)

The same reaction in each source database:
- KEGG R07069 (3,4-dihydro-3-hydroxy-4-S-glutathionyl bromobenzene glutathione-lyase (epoxide-forming)): Bromobenzene-3,4-oxide + Glutathione <=> 3,4-Dihydro-3-hydroxy-4-S-glutathionyl bromobenzene
- ModelSEED rxn04872 (3,4-dihydro-3-hydroxy-4-S-glutathionyl bromobenzene glutathione-lyase (epoxide-forming); Bromobenzene-3,4-oxide:glutathione R-transferase; R07069): GSH + Bromobenzene-3,4-oxide = 3,4-Dihydro-3-hydroxy-4-S-glutathionyl bromobenzene
- VMH HMR_7041: h + Reduced glutathione + Bromobenzene-3,4-Oxide => 3,4-Dihydro-3-Hydroxy-4-S-Glutathionyl Bromobenzene
